Organism: Homo sapiens
Cofactors: Magnesium
EC: 2.7.6.1
Copies in the complex: 2

## Function
Catalyzes the synthesis of phosphoribosylpyrophosphate (PRPP) that is essential for nucleotide synthesis.

## Reactions catalysed
D-Ribose 5-phosphate + Adenosine triphosphate <=> Phosphoribosyl pyrophosphate + Adenosine monophosphate

Enzyme or complex:  Ribose-phosphate pyrophosphokinase 3 (Ribose-phosphate pyrophosphokinase 3, PRPS1L1, UniProt P21108)